# The Thermostable Direct Hemolysin (TDH) Family (TC 1.C.100)

Transporter Classification Database family. Class 1: Channels/Pores; subclass 1.C: Pore-Forming Toxins (Proteins and Peptides).

Thermostable direct hemolysin (TDH) is a major virulence factor of Vibrio parahaemolyticus that causes pandemic foodborne enterocolitis mediated by seafood. TDH is a tetramer in solution and possesses extreme hemolytic activity. Yanagihara et al. (2010) presented the crystal structure of the TDH tetramer at 1.5 A resolution. It forms a central pore with dimensions of 23 A in diameter and approximately 50 A in depth. Pi-cation interactions between protomers comprising the tetramer were indispensable for hemolytic activity. The N-terminal region was intrinsically disordered outside of the pore. Molecular dynamic simulations suggested that water molecules permeate freely through the central and side channel pores. Electron micrographs showed that TDH attached to liposomes. These findings imply a novel membrane attachment mechanism by a soluble tetrameric pore-forming toxin. TDH and TDH-related hemolysin (TRH) are major virulence factors of Vibrio parahaemolyticus. The crystal structure of the TDH tetramer with a central channel is known. Ohnishi et al. (2011) described the biophysical properties of TRH, which displays 67% amino acid similarity with TDH. Molecular modeling provided a good fit of the overall structure of TDH and TRH. TRH formed tetramer in solution. These toxins showed hemolytic activity on red blood cells. Their 3-d structures reveal a β-sandwich domain similar to actinoporins plus a C-terminal region linked to the barrel via a disulfide bond (Kundu et al. 2016).